Schematic illustration of the role of CyclinD1 to regulate Dicer promoter in ICC
CyclinD1 inhibits dicer and crucial miRNA expression by chromatin modification to promote the progression of intrahepatic cholangiocarcinoma. Yongqiang Qi, et al. J Exp Clin Cancer Res. 2019;38:413. PMC6781400, F7

Schematic illustration of the role of CyclinD1 to regulate Dicer promoter in ICC. In nucleus, CyclinD1 recruits SUV39H1/H3K9me3/HP1α/DNMTs complex to promote Dicer promoter de novo methylation, and results in euchromosome transforming into heterochromatin, which represses Dicer transcription. Then the Dicer-induced miRNAs form a positive loop to participate in CyclinD1 regulation via CDK6/CyclinD1 signaling pathway

Automatic matches of the figure's words to Homo sapiens gene names (unchecked): CCND1, CDK6, CDK4
Automatic matches of the figure's words to Mus musculus gene names (unchecked): Ccnd1, Cdk6, Cdk4, pr
